SynGO synapse annotation of Kctd8
GO-CAM causal activity model. Organism: Mus musculus.
Rationale: - K+-channel tetramerization domain-containing proteins (KCTDs) are auxiliary GABAB receptor (GBR) subunits. - Experiments were performed at the synaptic connection from medial habenula (MHb) to interpeduncular nucleus (IPN). -Using pre-embedding immunogold labelling, imaged with TEM, KCTD8 showed some localization at the active zone membrane whereas the majority was localized at the presynaptic plasma membrane at more than 50nm from active zone (Fig. 3c). - sparse labeling of postsynapse (Fig. 3c).. Experimental description: Wild-type C57BL/6J mice(Jax, Bar Harbor, ME; #000664) purchased from Jackson Laboratory. BTB/POZ domain-containing protein KCTD8. Antibody: rabbit anti-KCTD8 (1 ug/ul, Bettler lab, Univ. Basel)
Gene products: Kctd8

Annotated activities:
1. activity of Kctd8 [PMID 33913808]
   occurs in: postsynapse [PMID 33913808]